NAA38: innate immunity interactions
Curated in InnateDB. Organism: Homo sapiens.

- PHF11 interacts with NAA38 (physical association). two hybrid array, PMID 21988832